A KEGG ortholog group

Pathways:
* Epstein-Barr virus infection (map05169)

Networks:
* Epstein-Barr virus (EBV) (nt06165)
* TLR signaling (nt06517)
* EBV LMP2A/2B to IFN signaling pathway (N00471)

Functional classification:
* KEGG Orthology (KO) > Brite Hierarchies > Viral protein families > Viral proteins
* Viral proteins > dsDNA viruses > Epstein-Barr virus (Human herpesvirus 4)

This ortholog is Lymphocryptovirus latent membrane protein 2B.
KEGG ortholog K23074
Symbol: LMP2B

References:
* Sample J et al. Two related Epstein-Barr virus membrane proteins are encoded by separate genes. J Virol 63:933-7 (1989) PMID:2536113
